MNXR171166: reaction in the MetaNetX namespace

Reaction: rifamycin SV (MNXM1363979) + O2 (MNXM735438) + NADPH (MNXM738702) = NADP(+) (MNXM5) + rifamycin SV para-naphthoquinone carboxamide (MNXM746821) + H2O (WATER)
Mass and charge balanced.
Compounds:
- rifamycin SV (MNXM1363979; chebi:84571), C37H46NO12, charge -1, SMILES CO[C@H]1/C=C/O[C@@]2(C)OC3=C(C2=O)C2=C(C([O-])=C3C)C(O)=C(C=C2O)NC(=O)/C(C)=C\C=C\[C@H](C)[C@H](O)[C@@H](C)[C@@H](O)[C@@H](C)[C@H](OC(C)=O)[C@@H]1C
- O2 (MNXM735438; chebi:15379), O2, charge 0, SMILES O=O
- NADPH (MNXM738702; chebi:57783), C21H26N7O17P3, charge -4, SMILES NC(=O)C1=CN([C@@H]2O[C@H](COP(=O)([O-])OP(=O)([O-])OC[C@H]3O[C@@H](N4C=NC5=C4N=CN=C5N)[C@H](OP(=O)([O-])[O-])[C@@H]3O)[C@@H](O)[C@H]2O)C=CC1
- NADP(+) (MNXM5; chebi:58349), C21H25N7O17P3, charge -3, SMILES NC(=O)C1=CC=C[N+]([C@@H]2O[C@H](COP(=O)([O-])OP(=O)([O-])OC[C@H]3O[C@@H](N4C=NC5=C4N=CN=C5N)[C@H](OP(=O)([O-])[O-])[C@@H]3O)[C@@H](O)[C@H]2O)=C1
- rifamycin SV para-naphthoquinone carboxamide (MNXM746821; chebi:142728), C37H45NO13, charge -2, SMILES CO[C@@H](/C=C/O[C@@]1(C)OC2=C(C1=O)C1=C(C(=O)C([O-])=CC1=O)C([O-])=C2C)[C@@H](C)[C@@H](OC(C)=O)[C@H](C)[C@H](O)[C@H](C)[C@@H](O)[C@@H](C)/C=C/C=C(/C)C(N)=O
- H2O (WATER; mnx:WATER), H2O, charge 0, SMILES [H]O[H]

The same reaction in each source database:
- Rhea 58676: rifamycin SV + NADPH + O2 = rifamycin SV para-naphthoquinone carboxamide + NADP(+) + H2O
